Graphical representation of the mechanism proposed: Local immune response to dietary antigens triggered by bacterial infection leads to food-induced abdominal pain
Local immune response to food antigens drives meal-induced abdominal pain. Javier Aguilera-Lizarraga, et al. Nature. ;590(7844):151-156. PMC7610810, F8

Bacterial infection (or bacterial toxins, SEB) can trigger break of oral tolerance to food antigens leading to food-induced VHS upon food-antigen re-exposure. OVA-specific IgE antibodies bind to and sensitizes tissue-resident mast cells, which are activated upon re-exposure to OVA during feeding and release mediators that sensitize afferent neurons via H1R-mediated pathway.

Candidate Homo sapiens genes, from OCR of the figure and alias matching: SPACA9, SPG21, HRH1, IGHE, IGES, SEMA6A
